Organism: Homo sapiens

Regulation collected from pathway and interaction resources:
1. ULK1 (Serine/threonine-protein kinase ULK1) activates [this gene product] [ARN, AlzPathway, BioGRID, HINT, InnateDB, IntAct, KEGG, Lit-BM-17, PhosphoSite, SIGNOR, SPIKE, iPTMnet; PMID 19211835, 19225151, 19287211, 20562859, 15197469, 27203176, 19597335, 21460630, 21460634, 23524951, 25126726, 25686248, 25909887, 32707033, 33422265, 33450483, 35271311, 23392225, 26018823, 26138443, 26687599, 27387056, 27390127, 27932573, 18936157]
2. MTOR (Serine/threonine-protein kinase mTOR) inhibits [this gene product] [ACSN, ARN, HINT, InnateDB, REACH, SIGNOR, SPIKE; PMID 11274345, 12150925, 12408816, 15755954, 17680028, 18000759, 19151919, 19225151, 19446321, 19568798, 19706736, 19864431, 21157483, 19211835, 26801615, 19211837, 19258318]
3. ATG101 (Autophagy-related protein 101) activates [this gene product] [ARN, DIP, HINT, HuRI, InnateDB, IntAct, KEGG, Lit-BM-17, SIGNOR, SPIKE; PMID 19287211, 19597335, 20562859, 24290141, 26299944, 24100292, 30081750, 33961781, 34369648, 35271311, 36791199, 23392225]
4. ULK2 (Serine/threonine-protein kinase ULK2) activates [this gene product] [ARN, HINT, InnateDB, SIGNOR, SPIKE; PMID 19225151, 20562859, 18936157]
5. OFD1 (Centriole and centriolar satellite protein OFD1) inhibits [this gene product] [SIGNOR; PMID 34027042]
6. Signalling regulators without a cited paper, each acts on [this gene product]: CDK1 [PhosphoSite]
7. Signalling regulators without a cited paper, each inhibits [this gene product]: PRKACA [KEGG]
8. AR (Androgen receptor) regulates transcription of [this gene product] [HTRIdb; PMID 20610535]
9. hsa-miR-4459 targets the mRNA of [this gene product] [ncRDeathDB; PMID 25437332]
10. hsa-miR-885-3p targets the mRNA of [this gene product] [ncRDeathDB; PMID 22902544]
11. FLJ11812 acts on [this gene product] [ncRDeathDB; PMID 24879147]
12. Phosphorylation at Ser44 by CDK1 [PhosphoSite]
13. Phosphorylation at Ser224 by CDK1 [PhosphoSite]
14. Phosphorylation at Thr332 by CDK1 [PhosphoSite]
15. Phosphorylation at Thr342 by CDK1 [PhosphoSite]
16. Phosphorylation at Ser355 by ULK1 [PhosphoSite]
17. Phosphorylation at Ser389 by ULK1 [PhosphoSite]
18. Binding partners, no direction known: C9orf72 [IntAct, KEGG; PMID 27334615]; GABARAP [ELM, HINT, Lit-BM-17; PMID 24290141, 31053714, 20562859, 24100292, 28253953, 23043107]; GABARAPL1 [ELM, HINT; PMID 24290141, 31053714, 20562859, 28253953]; GABARAPL2 [ELM, HINT, IntAct, Lit-BM-17; PMID 24290141, 31053714, 20562859, 28253953, 35271311, 21900206, 23043107]; HSBP1 [SPIKE; PMID 20562859]; MAP1LC3A [DIP, ELM, HINT, IntAct, Lit-BM-17; PMID 24290141, 31053714, 24100292, 28253953, 23043107]; MAP1LC3B [DIP, ELM, HINT, IntAct; PMID 24290141, 31053714, 20562859, 28253953]; MAP1LC3C [DIP, ELM, HINT, IntAct; PMID 24290141, 31053714, 20562859, 28253953]; PRKDC [SPIKE; PMID 20562859]; TBK1 [SPIKE; PMID 20562859]

Intercellular roles and location: intracellular

Target: ATG13
Identifier: O75143
Protein name: Autophagy-related protein 13